CRE-Bin to inhibit osteoclast differentiation through the suppression of the canonical NFKB signaling pathway and miR-223-mediated pathways
Binary curcuminoid complex CRE-Bin inhibits osteoclast differentiation by suppressing the canonical NF-κB signaling pathway and modulating microRNA-223 expression. Sompot Jantarawong, et al. Sci Rep. 2025;15(NA). PMC12215335, F5

Modulation of CRE-Bin to inhibit osteoclast differentiation through the suppression of the canonical NF-κB signaling pathway and miR-223-mediated pathways. The circle labeled with “P” indicates the phosphate group. Black arrows represent sequences of corresponding signaling pathways. Green up and red down arrows indicate the stimulation and inhibition of the corresponding molecules, respectively, demonstrated in this study. Bis bisdemethoxycurcumin, CRE curcuminoid-rich extract, Cu curcumin, CTSK cathepsin K, De demethoxycurcumin, HPβCD hydroxypropyl-β-cyclodextrin, IκBα IκB inhibitor α, IKK IκB kinase, miR/mir microRNA, mmu Mus musculus, NEMO NF-κB essential modulator, NFI-A nuclear factor I-A, NF-κB nuclear factor kappa-light-chain-enhancer of activated B cells, p-p65 phosphorylated p65, RANK receptor activator of nuclear factor-κB, RANKL RANK ligand, ROS reactive oxygen species, TRAP tartrate-resistant acid phosphatase

Possible Homo sapiens genes, matched automatically to the figure's text: TNFSF11, SMARCA2, BAG3, TNFRSF11A, RELA, SYT1, GORASP1, WNK1, CD40, ARHGEF7, ASCC1, H3P40, CHUK, IKBKB, IKBKG, IKBKE, TBK1, NFKBIA, NFIA, ACP5, CD40LG, TRAF2, TRRAP, TDRD7, SCYL1, CTSK
